# Lmo2 (LIM domain only 2)

Organism: Mus musculus
Source: TRRUST v2
Content: regulatory links found by sentence-based text mining and checked by hand

Activated targets (3):
- Runx1 (runt related transcription factor 1): PMID 17823307
- Erg (ETS transcription factor): PMID 21536859
- Epb42 (erythrocyte membrane protein band 4.2): PMID 16800816

Targets, direction not stated (1):
- Gypa (glycophorin A): PMID 14749362
